CNPY1 (Homo sapiens): relations recorded in Comparative Toxicogenomics Database

CNPY1 is affected by Aflatoxin B2 alpha [PMID 30157460]; benzo[a]pyrene [PMID 27901495, 30157460]; benzo[e]pyrene [PMID 30157460]; bisphenol A [PMID 31601247]; carbamazepine [PMID 25979313]; methapyrilene [PMID 30157460]; trichostatin A [PMID 24935251]; valproic acid [PMID 23179753, 24383497, 24896083].